MNXR204863: reaction in the MetaNetX namespace

Reaction: 2 UDP (MNXM1102128) + keratan sulfate II biosynthesis, precursor 1 (MNXM1560648) = 2 UDP-alpha-D-galactose (MNXM1104754) + Core 4 (MNXM1563936)
Not balanced or not checked.

The same reaction in each source database:
- VMH G14T18g: 2 UDP-D-galactose(2-) + Core 4 => 2 h + 2 UDP + keratan sulfate II biosynthesis, precursor 1
